Pathway figure: Possible signal transduction mechanisms generating cAMP in relaxin-stimulated cells
Paper: Relaxin: Antifibrotic Properties and Effects in Models of Disease. Chrishan S. Samuel. Clin Med Res. 2005 Nov;3(4):241-249. PMC1288410, F4

Caption: Model of possible signal transduction mechanisms generating cAMP in relaxin-stimulated cells. Conventionally, the relaxin receptor, LGR7, would be expected to stimulate adenylcyclase (AC) via a Gs-protein intermediate. However, considerable pharmacological evidence supports an alternative pathway involving a tyrosine kinase (TK) cascade (probably employing a mitogen-activated protein kinase) to inhibit a specific phosphodiesterase (PDE), thereby causing an effective upregulation of cAMP. (Reproduced with permission from IvellR, Einspanier A. Relaxin peptides are new global players. Trends Endocrinol Metab 2002;13:343–348.12217491 Copyright 2002 Elsevier. All rights reserved.)
